Candidate Homo sapiens genes, from OCR of the figure and alias matching: CASP3, ROCK2, CASP5, CASP7, CASP4, ROCK1, CASP6, CASP1, CASP2, RHOA, CASP8, CASP12, CASP14, CASP10, CASP9

Caption: Possible mechanisms of protection by DHEA against pulmonary hypertension via inhibition of RhoA/ROCK signaling pathway.
Paper: Involvement of RhoA/Rho kinase signaling in protection against monocrotaline-induced pulmonary hypertension in pneumonectomized rats by dehydroepiandrosterone. Noriyuki Homma, et al. Am J Physiol Lung Cell Mol Physiol. 2008 Jul;295(1):L71-L78. PMC2494797, F7
Pathway figure: Possible mechanisms of protection by DHEA against pulmonary hypertension via inhibition of RhoA/ROCK signaling pathway
